glucosaminate ammonia-lyase
KEGG ortholog K22345
EC: 4.3.1.9

[Reactions catalysed]
- 2-Amino-2-deoxy-D-gluconate <=> 2-Dehydro-3-deoxy-D-gluconate + Ammonia (R01544)

[Pathways]
- Pentose phosphate pathway (map00030)
- Metabolic pathways (map01100)

[Functional classification]
- Enzymes > 4. Lyases > 4.3  Carbon-nitrogen lyases > 4.3.1  Ammonia-lyases > 4.3.1.9  glucosaminate ammonia-lyase

[Genes in model organisms]
- Pseudomonas aeruginosa PAO1: trxB2

[Cross-references]
- COG: COG0492
- GO: 0047930

[References]
- Iwamoto R et al. The D-glucosaminate dehydratase alpha-subunit from Pseudomonas fluorescens exhibits thioredoxin reductase activity. Biochim Biophys Acta 1647:310-4 (2003) doi:10.1016/S1570-9639(03)00079-7
